Organism: Mus musculus

Ligands in cell-cell communication lists:
- Npy (Pro-neuropeptide Y): listed by CellChatDB v2, CellTalkDB; NPY signalling; secreted signaling; KEGG: mmu04080; PMID 17979777
- Ppy (Pancreatic polypeptide prohormone): listed by CellChatDB v2; NPY signalling; secreted signaling; KEGG: mmu04080
- Pyy (Peptide YY): listed by CellChatDB v2; NPY signalling; secreted signaling; KEGG: mmu04080

Receptor: Npy6r
Protein name: Neuropeptide Y receptor type 6